Terpenoid backbone biosynthesis in Chlamydomonas reinhardtii
Subsystem of Chang2011_MetabolicNetworkReconstruction_ChlamydomonasReinhardtii (BioModels MODEL1106200000), a genome-scale metabolic model of Chlamydomonas reinhardtii. It holds 3 reactions and 1 gene.

1. trans,trans,cis-geranylgeranyl diphosphate synthase (TTCGGDPS)
   trans,trans-Farnesyl diphosphate + Isopentenyl diphosphate → Diphosphate + trans,trans,cis-Geranylgeranyl diphosphate  (cytosol)
   Genes: CRv4_Au5.s17.g7809.t1

2. dehydrodolichol diphosphate synthase (DEDOLDPS)
   7 Isopentenyl diphosphate + trans,trans,cis-Geranylgeranyl diphosphate → Dehydrodolichol diphosphate + 7 Diphosphate  (cytosol)

3. dehydrodolichol diphosphate saturase (DEDOLDPSAT)
   Dehydrodolichol diphosphate + 2 NADH → Dolichyl diphosphate + 2 NAD+  (cytosol)